Source: MetaCyc pathway diagram

Processes:
1. a 3-oxododecanoyl-[acp] + H2O => 3-oxo-dodecanoate + acyl-carrier protein + H+
   catalysed by: methylketone synthase 2 [chloroplast]
2. 3-oxo-dodecanoate + H+ => CO2 + 2-undecanone
   catalysed by: methylketone synthase 1 [chloroplast]
3. H2O + a 3-oxotetradecanoyl-[acp] => acyl-carrier protein + 3-oxo-myristate + H+
   catalysed by: methylketone synthase 2 [chloroplast]; 3-oxoacyl-CoA hydrolase
4. 3-oxo-myristate + H+ => CO2 + 2-tridecanone
   catalysed by: methylketone synthase 1 [chloroplast]
5. H2O + a 3-oxohexadecanoyl-[acp] => 3-oxo-palmitate + acyl-carrier protein + H+
   catalysed by: methylketone synthase 2 [chloroplast]
6. 3-oxo-palmitate + H+ => CO2 + 2-pentadecanone
   catalysed by: methylketone synthase 1 [chloroplast]

Pathway name: 2-methylketone biosynthesis

Identifier: PWY-6585
